# Selenomethionine Se 75 (USAN/INN)
KEGG drug D05816
Also called: Sethotope (TN)

[Properties]
- Formula: C5H11NO2Se
- Exact mass: 192.0015
- Mol weight: 196.12

[Efficacy]
- Diagnostic aid, Radioactive agent

[Comment]
- Diagnostic aid (pancreas function determination)

[Cross-references]
- CAS: 1187-56-0
- PubChem: 47207477
- NIKKAJI: J9.486B
